Causal activity model. Organism: Mus musculus.

1. activity of Errfi1 [PMID 28925396]
   occurs in: epithelial cell [PMID 28925396]
   is causally upstream of or within protein phosphorylation [PMID 28925396]
2. activity of Errfi1 [PMID 28925396]
   occurs in: uterus [PMID 28925396]
   is causally upstream of or within protein phosphorylation [PMID 28925396]
3. activity of Errfi1 [PMID 28925396]
   occurs in: endometrium [PMID 28925396]
   is causally upstream of or within epithelial cell proliferation [PMID 28925396]
4. activity of Errfi1 [PMID 28925396]
   is causally upstream of or within response to progesterone [PMID 28925396]
5. protein binding, enabled by Errfi1 [PMID 28925396]
6. protein binding, enabled by Stat3 [PMID 28925396]

Gene products: Errfi1, Stat3

Model: Errfi1, Stat3 mouse PMID:28925396